A KEGG ortholog group

Functional classification
KEGG Orthology (KO) > Brite Hierarchies > Protein families: metabolism > Peptidases and inhibitors
Peptidases and inhibitors > Serine peptidases > Family S1: chymotrypsin family

The ortholog described above: kallikrein 12
KEGG ortholog K09621
Symbol: KLK12
EC: 3.4.21.-

Genes in model organisms
Homo sapiens (human): KLK12
Mus musculus (house mouse): Klk12
Rattus norvegicus (rat): Klk12

References
Talieri M et al. Human kallikrein-related peptidase 12 (KLK12) splice variants expression in breast cancer and their clinical impact. Tumour Biol 33:1075-84 (2012) PMID:22351561
